MNXR159436: Lysophosphatidylethanolamine hydrolase (18:2(9Z,12Z))

Reaction: 1-18:2(9Z,12Z)-2-lysophosphatidylethanolamine (MNXM1091656) + H2O (WATER) = (9Z,12Z)-octadecadienoate (MNXM1108069) + glycerophosphatidylethanolamine (MNXM1364224)
Not balanced or not checked.
Compounds:
- 1-18:2(9Z,12Z)-2-lysophosphatidylethanolamine (MNXM1091656; biggM:1agpe182)
- H2O (WATER; mnx:WATER), H2O, charge 0, SMILES [H]O[H]
- (9Z,12Z)-octadecadienoate (MNXM1108069; chebi:30245), C18H31O2, charge -1, SMILES CCCCC/C=C\C/C=C\CCCCCCCC(=O)[O-]
- glycerophosphatidylethanolamine (MNXM1364224; chebi:52330), C5H14NO6P, charge 0, SMILES NCCOP(=O)(O)OCC(O)CO

The same reaction in each source database:
- BiGG LPEH1829Z12Z_sn1_c (Lysophosphatidylethanolamine hydrolase (18:2(9Z,12Z))): Sn-Glycero-3-phosphoethanolamine + H+ + Linoleic acid (all cis C18:2) n-6 = H2O H2O + 1-18:2(9Z,12Z)-2-lysophosphatidylethanolamine
